Reactions and enzymes of one metabolic pathway
- no enzyme assigned: ubiquinone-10 + ammonium + H2O = rhodoquinone-10 + CO2
   note: natural substrates
   ids: MetaCyc RXN-9354
Gene names in square brackets are Swiss-Prot proteins with that EC number.

Pathway: rhodoquinone-10 biosynthesis (MetaCyc pathway; reactions matched in BKMS-react)